Organism: Pseudomonas aeruginosa PAO1
Location: Cytoplasmic
Specific function: oxidoreductase activity, NAD(P)H dehydrogenase (quinone) activity

Protein: NAD(P)H quinone oxidoreductase (PA5190)